# CaMK

Organism: Drosophila melanogaster
Source: iPTMnet
Note: the organism is that of the substrates

Substrates (phosphorylation sites) (1):
- Arr2 (Arrestin 2): S366 (UniProt); PMID 8185954
